Pathway: auxin biosynthesis
Organism: Oryza sativa subsp. japonica (Rice)

Class: Plant hormone metabolism

Member: Tryptophan aminotransferase-related protein 1, gene TAR1 (Os05g0169300), UniProt Q0DKE8, EC 2.6.1.27
  L-tryptophan + 2-oxoglutarate = indole-3-pyruvate + L-glutamate [RHEA:14093]
  Cofactors: pyridoxal 5'-phosphate
  Function: Probable tryptophan aminotransferase that may be involved in the regulation of auxin production in developing rice grains.
  Evidence for the pathway: curator inference
Member: Tryptophan aminotransferase-related protein 2, gene TAR2 (Os01g0169800), UniProt Q5VQG8, EC 2.6.1.27
  L-tryptophan + 2-oxoglutarate = indole-3-pyruvate + L-glutamate [RHEA:14093]
  Cofactors: pyridoxal 5'-phosphate
  Function: Probable tryptophan aminotransferase involved in auxin (IAA) biosynthesis (PubMed:24654985, PubMed:29740464). Required for auxin production to initiate multiple change in growth in response to environmental and developmental cues (PubMed:24654985, PubMed:29740464). Functions upstream of YUCCA1 in auxin biosynthesis (PubMed:29740464). Required for polar auxin transport (PubMed:24654985).
  Evidence for the pathway: curator inference
